Organism: Homo sapiens
EC: 2.1.1.-
Location: Mitochondrion
General function: Involved in rRNA (adenine-N6,N6-)-dimethyltransferase activity
Specific function: S-adenosyl-L-methionine-dependent methyltransferase which specifically dimethylates mitochondrial 12S rRNA at the conserved stem loop. Also required for basal transcription of mitochondrial DNA, probably via its interaction with POLRMT and TFAM. Stimulates transcription independently of the methyltransferase activity. Compared to TFB1M, it activates transcription of mitochondrial DNA more efficiently, while it has less methyltransferase activity
Domains: RrnaAD (PF00398)

Associated metabolites
S-Adenosylmethionine

Gene Ontology
Component: organelle; membrane-bounded organelle; intracellular membrane-bounded organelle; mitochondrion
Function: rrna methyltransferase activity; rrna (adenine-n6,n6-)-dimethyltransferase activity; rna methyltransferase activity; n-methyltransferase activity; methyltransferase activity; transferase activity, transferring one-carbon groups; transcription factor binding; protein binding; transferase activity; binding; catalytic activity; transcription cofactor activity
Process: metabolic process; rrna modification; rrna methylation; rna metabolic process; regulation of transcription; regulation of gene expression; regulation of macromolecule metabolic process; regulation of metabolic process; regulation of biological process; macromolecule metabolic process; cellular macromolecule metabolic process; biological regulation; regulation of transcription, dna-dependent; ncrna metabolic process; rrna metabolic process; rrna processing

References
PMID 14702039, PMID 15489334, PMID 16710414, PMID 12068295, PMID 12897151, PMID 15684387, PMID 15526033, PMID 17031457

Protein: Dimethyladenosine transferase 2, mitochondrial (gene TFB2M, UniProt Q9H5Q4, HMDBP09042, locus 1q44); also called HCV NS5A-transactivated protein 5, Hepatitis C virus NS5A-transactivated protein 5, Mitochondrial 12S rRNA dimethylase 2, Mitochondrial transcription factor B2, S-adenosylmethionine-6-N', N'-adenosyl(rRNA) dimethyltransferase 2, h-mtTFB, h-mtTFB2, hTFB2M, mtTFB2